Pathway figure: Representative apoptosis pathway and associated factors
Paper: Cancer’s Achilles’ Heel: Apoptosis and Necroptosis to the Rescue. Atreyi Dasgupta, et al. Int J Mol Sci. 2017 Jan;18(1):23. PMC5297658, F1
Candidate Homo sapiens genes, from OCR of the figure and alias matching: FAS, FADD, BID, BAX

Caption: Representative apoptosis pathway and associated factors. The two pathways, namely intrinsic and extrinsic pathway, functions via mitochondria and death receptors, respectively, as shown here. In the extrinsic pathway, death ligands, such as Fas-L or TRAIL, bind to their specific receptors to initiate the formation of the DISC complex, resulting in activation of caspase-8 and subsequent activation of the effector caspases-3/6/7. In the extrinsic pathway, procaspase-9 binds to cytochrome c bound APAF-1, forming the apoptosome complex. The truncated and activated form of Bid is indicated as tBid here. Arrows indicate induction of apoptosis. Blunt arrows indicate inhibition of apoptosis. Dashed arrows are used to show cytochrome c release from mitochondria. Fas-L, CD95-ligand; TRAIL, tumor necrosis factor (TNF)-related apoptosis-inducing ligand; TRAIL-R, TRAIL receptors; FADD, Fas associated death domain; DISC, death inducing signaling complex; Bcl-2, B-cell lymphoma 2; BH, Bcl-2 homology; AIF, apoptosis-inducing factor; ROS, reactive oxygen species.
